MNXR115903: gamma-glutaminylhistamine synthetase

Reaction: H(+) + ADP + N(alpha)-gamma-L-glutamylhistamine + phosphate = ATP + histamine + L-glutamate
Mass and charge balanced.
Compounds:
- H(+) (MNXM1; mnx:PROTON), H, charge 1, SMILES [H+]
- ADP (MNXM40333; chebi:456216), C10H12N5O10P2, charge -3, SMILES NC1=NC=NC2=C1N=CN2[C@@H]1O[C@H](COP(=O)([O-])OP(=O)([O-])[O-])[C@@H](O)[C@H]1O
- N(alpha)-gamma-L-glutamylhistamine (MNXM5829; chebi:58631), C10H16N4O3, charge 0, SMILES [NH3+][C@@H](CCC(=O)NCCC1=CNC=N1)C(=O)[O-]
- phosphate (MNXM9; chebi:43474), HO4P, charge -2, SMILES [H]OP(=O)([O-])[O-]
- ATP (MNXM3; chebi:30616), C10H12N5O13P3, charge -4, SMILES NC1=NC=NC2=C1N=CN2[C@@H]1O[C@H](COP(=O)([O-])OP(=O)([O-])OP(=O)([O-])[O-])[C@@H](O)[C@H]1O
- histamine (MNXM635; chebi:58432), C5H10N3, charge 1, SMILES [NH3+]CCC1=CNC=N1
- L-glutamate (MNXM741173; chebi:29985), C5H8NO4, charge -1, SMILES [NH3+][C@@H](CCC(=O)[O-])C(=O)[O-]
EC numbers: 6.3.2.18 (gamma-glutamylhistamine synthase)

The same reaction in each source database:
- MetaCyc GAMMA-GLUTAMYLHISTAMINE-SYNTHASE-RXN: histamine + L-glutamate + ATP => H+ + Nalpha-gamma-L-glutamylhistamine + ADP + phosphate
- Rhea 18881: histamine + L-glutamate + ATP = N(alpha)-gamma-L-glutamylhistamine + ADP + phosphate + H(+)
- ModelSEED rxn01552 (gamma-glutaminylhistamine synthetase; GAMMA-GLUTAMYLHISTAMINE-SYNTHASE-RXN.c; L-Glutamate:histamine ligase; L-glutamate:histamine ligase; gamma-GHA synthetase; gamma-glutamylhistamine synthase): ATP + L-Glutamate + Histamine = ADP + Phosphate + N(alpha)-gamma-L-Glutamylhistamine
